2-amino-3-[(2,5-dihydroxyphenyl)sulfanyl]propanoate (cpd34323) in ModelSEED biochemistry

formula C9H11NO4S, charge 0, mass 229.25; SMILES [NH3+]C(CSc1cc(O)ccc1O)C(=O)[O-]; InChIKey PPIPYRLQCKPBQF-UHFFFAOYSA-N

MetaCyc CPD-20209

Formed in:
- L-Cysteine + Chinone => 2-amino-3-[(2,5-dihydroxyphenyl)sulfanyl]propanoate (rxn48512)
Consumed in:
- L-Cysteine + 4 Acceptor + 2-amino-3-[(2,5-dihydroxyphenyl)sulfanyl]propanoate <=> H2O + CO2 + H+ + 4 Donor-H2 + (4R)-2-(6-hydroxy-1,3-benzothiazol-2-yl)-4,5-dihydro-1,3-thiazole-4-carboxylate (rxn44680)